Data on one enzyme class from the literature (BRENDA)
Reaction: (2E,6E)-farnesyl diphosphate = alpha-muurolene + diphosphate

Natural substrates and products:
- product profiling by GC-MS analysis, overview. alpha-Muurolene is the major terpenoid compound detected in Cop3 cultures, accounting for about 30% of the total sesquiterpenes detected. Significant amounts of beta-elemene, gamma-muurolene, germacrene D, and delta-cadinene are synthesized in the headspace of Cop3 cultures; Coprinopsis cinerea, Coprinopsis cinerea ATCC MYA-4618 [Agger 2009]
- seven different sesquiterpenes products, wild-type Cop3 also shows gamma-muurolene synthase activity, EC 4.2.3.126, and produces 12% gamma-muurolene and 35% gemacrene A, product of germacrene A synthase, EC 4.2.3.23, of total products from (2E,6E)-farnesyl diphosphate, product profiling by GC-MS analysis, overview; Coprinopsis cinerea [Lopez-Gallego 2010]
- (2E,6E)-farnesyl diphosphate -> alpha-muurolene + diphosphate; Coprinopsis cinerea, Coprinopsis cinerea ATCC MYA-4618 [Agger 2009]
- (2E,6E)-farnesyl diphosphate -> alpha-muurolene + diphosphate (the major cyclization products of Cop3 and its loop mutants are derived from an E,E-germacradienyl cation formed after ionization and 1,10 cyclization of E,E-farnesyl diphosphate. alpha-Muurolene is 30% of the products formed from (2E,6E)-farnesyl diphosphate); Coprinopsis cinerea [Lopez-Gallego 2010]

Substrates and products:
- (2E,6E)-farnesyl diphosphate -> alpha-muurolene + diphosphate; Coprinopsis cinerea [Lopez-Gallego 2010]
- (2E,6E)-farnesyl diphosphate -> alpha-muurolene + diphosphate (product: recombinant Escherichia coli produces alpha-muurolene to 30% of total terpenoid compounds, but also other sesquiterpenes); Coprinopsis cinerea, Coprinopsis cinerea ATCC MYA-4618 [Agger 2009]

Metals and ions:
- the enzyme contains the metal-binding DDXXD motif; Coprinopsis cinerea [Lopez-Gallego 2010]
- Mg2+ (required); Coprinopsis cinerea [Lopez-Gallego 2010]

KM:
- steady-state kinetics, overview; Coprinopsis cinerea [Lopez-Gallego 2010]

Function:
- Cop3 is a terpene synthase; Coprinopsis cinerea [Agger 2009]
- role of the active site H-alpha1 loop in catalysis, overview; Coprinopsis cinerea [Lopez-Gallego 2010]

Source tissue:
- fruit (flesh and rind, expression analysis in several different genotypes, high level of alpha-muurolene formation in lines Eshkolit Ha'Amaqim and Arava, sesquiterpene compound profiles, detailed overview); Cucumis melo [Portnoy 2008]

Variants:
- H255P (site-directed mutagenesis, modification of the H-alpha1 loop, the mutant shows highly altered product profile compared to the wild-type enzyme, it does no longer produce alpha-muurolene but large amounts of germacrene A (77%), overview); Coprinopsis cinerea [Lopez-Gallego 2010]
- K251I (site-directed mutagenesis, modification of the H-alpha1 loop, the mutant shows only slightly altered product profile compared to the wild-type enzyme, it produces also beta-copaene, cf. EC 4.2.3.127, overview); Coprinopsis cinerea [Lopez-Gallego 2010]

Subunits:
- structural homology modeling of Cop3 using the crystal structure of aristolochene synthase from Aspergillus terreus. Several polar side chains in the H-alpha1 loops of Cop4 and Cop3 move closer to side chains in the metal-binding DDXXD motif; Coprinopsis cinerea [Lopez-Gallego 2010]

pH optimum:
- 8 (assay at); Coprinopsis cinerea [Lopez-Gallego 2010]

Temperature optimum:
- 30 °C (assay at); Coprinopsis cinerea [Lopez-Gallego 2010]

Cloning:
- expression of wild-type and mutant Cop3 in Escherichia coli strain JM109; Coprinopsis cinerea [Lopez-Gallego 2010]
- gene cop3, DNA and amino acid sequence determination and analysis, phylogenetic analysis, recombinant expression in Escherichia coli strain JM109 leading to production of alpha-muurolene; Coprinopsis cinerea [Agger 2009]

Enzyme: EC 4.2.3.125: alpha-muurolene synthase.
Class: Lyases > Carbon-oxygen lyases > Acting on phosphates
Synonyms: Cop3
Protein:
- Cucumis melo, Coprinopsis cinerea [Portnoy 2008, Lopez-Gallego 2010]
- COP3 (A8NE23) (gene cop3); Coprinopsis cinerea, Coprinopsis cinerea ATCC MYA-4618 [Agger 2009]
Names used:
- Cop3; Coprinopsis cinerea [Agger 2009, Lopez-Gallego 2010]

References:
[Portnoy 2008] Portnoy, V.; Benyamini, Y.; Bar, E.; Harel-Beja, R.; Gepstein, S.; Giovannoni, J.J.; Schaffer, A.A.; Burger, J.; Tadmor, Y.; Lewinsohn, E.; Katzir, N. The molecular and biochemical basis for varietal variation in sesquiterpene content in melon (Cucumis melo L.) rinds (2008), Plant Mol. Biol., 66, 647-661.
[Agger 2009] Agger, S.; Lopez-Gallego, F.; Schmidt-Dannert, C. Diversity of sesquiterpene synthases in the basidiomycete Coprinus cinereus (2009), Mol. Microbiol., 72, 1181-1195.
[Lopez-Gallego 2010] Lopez-Gallego, F.; Wawrzyn, G.; Schmidt-Dannert, C. Selectivity of fungal sesquiterpene synthases: Role of the active sites H-1alpha loop in catalysis (2010), Appl. Environ. Microbiol., 76, 7723-7733.